TraB, Cytochrome P450 (MITE MITE0000304; uniprot A0A481WNM6, genpept QBK15050.1)

Organism: Penicillium crustosum (Blue mold fungus)
Cofactors: Fe
Cytochrome P450 mediated C-H oxidation, hydroxylation

Reaction 1: hydroxylation, oxidation. Cytochrome P450 mediated C-H oxidation
  CCCCCC(=O)C1=C(O)[C@H](CC(=O)O)OC1=O => CC[C@H](O)CCC(=O)C1=C(O)[C@H](CC(=O)O)OC1=O (Cytochrome P450 mediated C-H oxidation) [intermediate]
  reaction SMARTS: [#6:1]1(-[#8:8])=[#6:2](-[#6:9](=[#8:11])-[#6:10]-[#6:12]-[#6:13]-[#6:14]-[#6:15])-[#6:3](=[#8:6])-[#8:4]-[#6@:5]-1/[#6:7]-[#6:16](=[#8:18])-[#8:17]>>[#6:1]1(-[#8:8])=[#6:2](-[#6:9](=[#8:11])-[#6:10]-[#6:12]-[#6@@:13](\[#8])-[#6:14]-[#6:15])-[#6:3](=[#8:6])-[#8:4]-[#6@:5]-1/[#6:7]-[#6:16](=[#8:18])-[#8:17]
  evidence: Heterologous expression, Inference from genomic data and chemical structure, Knock-out studies; doi:10.1007/s00253-021-11674-4

References: doi:10.1007/s00253-021-11674-4